Cadps2 (MGI:MGI:2443963)
Organism: Mus musculus
Type: Gene Ontology causal activity model

Annotated activities:
- Cadps2 acts causally upstream of or within cellular response to starvation [PMID 23260145]
- Cadps2 acts causally upstream of or within synaptic vesicle priming (occurs in hippocampus; occurs in CNS neuron (sensu Vertebrata)) [PMID 21040848]
- Cadps2 acts causally upstream of or within positive regulation of exocytosis [PMID 14715936]
- Cadps2 acts causally upstream of or within hematopoietic stem cell homeostasis [PMID 26880577]
- Cadps2 has protein binding; input Dmd [PMID 12659812]
Other statements:
- Cadps2 (located in cytoplasmic vesicle (part of adrenal gland; part of adrenal medulla chromaffin cell)) [PMID 15932944]
- Cadps2 (located in cytoplasmic vesicle (part of purkinje fiber)) [PMID 14715936]
- Cadps2 (located in not synaptic vesicle (part of purkinje fiber)) [PMID 14715936]
- Cadps2 (located in postsynaptic membrane (part of purkinje fiber)) [PMID 14715936]
- Cadps2 (located in presynaptic membrane (part of purkinje fiber)) [PMID 14715936]